Pentose phosphate pathway
Source: KEGG, through Pathway Commons. Organism: Homo sapiens.
Linked maps: Glycolysis / Gluconeogenesis; Histidine metabolism; Purine metabolism; Pyrimidine metabolism
Genes (15): ALDOC, DERA, FBP1, G6PD, GPI, H6PD, PFKP, PGD, PGLS, PGM1, PGM2, RBKS, RPIA, TALDO1, TKTL2
Small molecules (21): 2-Deoxy-D-ribose 5-phosphate; 6-O-phosphono-D-glucono-1,5-lactone; 6-phospho-D-gluconic acid; ADP; ATP; D-Ribose; D-Ribose 5-phosphate; D-erythrose 4-phosphate; D-glyceraldehyde 3-phosphate; D-ribulose 5-phosphate; D-xylulose 5-phosphate; Thyminose; acetaldehyde; alpha-D-glucose 6-phosphate; alpha-D-ribose 1-phosphate; beta-D-fructofuranose 1,6-bisphosphate; beta-D-fructofuranose 6-phosphate; beta-D-glucose 6-phosphate; carbon dioxide; dihydroxyacetone phosphate; sedoheptulose 7-phosphate
These relations were computed from reaction records, so a cited paper may support only one of the underlying steps.

Network:
- ALDOC catalyses a step that precedes the step catalysed by DERA; FBP1 [PMID 4982047, 8387495]; TALDO1 [PMID 3355497, 4982047, 6696436, 6765112, 7717389, 8300619 and 8 more]; TKTL2 [PMID 6765112, 12626877].
- DERA catalyses a step that precedes the step catalysed by ALDOC [PMID 4982047]; RBKS, TKTL2; TALDO1 [PMID 8300619, 10869557, 11283793, 15877206, 18331807, 18987987 and 3 more].
- FBP1 catalyses a step that precedes the step catalysed by ALDOC, PFKP, TKTL2; TALDO1 [PMID 9382095, 9678974, 11283793, 15877206, 18331807, 18987987 and 2 more].
- G6PD catalyses a step that precedes the step catalysed by GPI [PMID 2241164, 8530082, 19064002]; H6PD [PMID 8119488, 19804362]; PGLS [PMID 3932573, 4382012, 5666113, 8119488, 10518023, 10745013 and 2 more].
- GPI catalyses a step that precedes the step catalysed by G6PD [PMID 2241164, 4382012, 5666113, 7989588, 8530082, 10745013 and 5 more]; H6PD; PGM1 [PMID 2241164, 4829444, 7902568, 7989588, 8530082, 11371164 and 4 more]; PGM2 [PMID 2241164, 4829444, 8530082, 19064002].
- H6PD catalyses a step that precedes the step catalysed by G6PD, GPI, PGLS; PGD [PMID 3858849, 19804362].
- PFKP catalyses a step that precedes the step catalysed by ALDOC [PMID 340460, 2115809, 2923620, 2960695, 2996495, 3338458 and 20 more].
- PGD catalyses a step that precedes the step catalysed by H6PD, PGLS; RPIA [PMID 3858849, 3932573, 3994686, 4382012, 8978909, 9920387 and 2 more].
- PGLS catalyses a step that precedes the step catalysed by G6PD, H6PD; PGD [PMID 3858849, 3932573, 3994686, 4382012, 8978909, 9920387 and 2 more].
- PGM1 catalyses a step that precedes the step catalysed by GPI [PMID 2241164, 4829444, 8530082, 19064002]; RBKS, RPIA, TKTL2.
- PGM2 catalyses a step that precedes the step catalysed by GPI [PMID 2241164, 4829444, 8530082, 19064002]; RBKS; RPIA [PMID 14988808, 17804405]; TKTL2 [PMID 17804405].
- RBKS catalyses a step that precedes the step catalysed by DERA, PGM1, PGM2, TKTL2; RPIA [PMID 14988808, 15234337, 17585908, 18560757].
- RPIA catalyses a step that precedes the step catalysed by PGD, PGM1, PGM2, RBKS; TKTL2 [PMID 14988808].
- TALDO1 catalyses a step that precedes the step catalysed by ALDOC [PMID 6765112, 12626877]; DERA, FBP1; PFKP [PMID 2960695, 4241008, 6444721, 6451249, 7825568, 8117307 and 3 more]; TKTL2 [PMID 11283793].
- TKTL2 catalyses a step that precedes the step catalysed by ALDOC [PMID 4982047, 6765112, 12626877]; DERA, FBP1, PGM1, PGM2, RBKS, RPIA; PFKP [PMID 4241008]; TALDO1 [PMID 11283793].
- 2-Deoxy-D-ribose 5-phosphate is consumed under control of DERA, RBKS.
- D-Ribose 5-phosphate is consumed under control of PGM1, PGM2, RBKS, RPIA, TKTL2.
- Each of Thyminose, D-Ribose is consumed under control of RBKS.
- acetaldehyde is consumed under control of DERA.
- sedoheptulose 7-phosphate is consumed under control of TALDO1 [PMID 8300619, 10869557, 11283793, 15877206, 18331807, 18987987 and 2 more]; TKTL2.
- beta-D-fructofuranose 6-phosphate is consumed under control of FBP1, PFKP, TALDO1, TKTL2.
- dihydroxyacetone phosphate is consumed under control of ALDOC.
- alpha-D-ribose 1-phosphate is consumed under control of PGM1, PGM2.
- D-xylulose 5-phosphate is consumed under control of TKTL2.
- 6-O-phosphono-D-glucono-1,5-lactone is consumed under control of G6PD, H6PD; PGLS [PMID 3932573, 10518023].
- D-ribulose 5-phosphate is consumed under control of PGD, RPIA.
- alpha-D-glucose 6-phosphate is consumed under control of GPI.
- beta-D-glucose 6-phosphate is consumed under control of G6PD, GPI, H6PD.
- beta-D-fructofuranose 1,6-bisphosphate is consumed under control of ALDOC, FBP1.
- D-glyceraldehyde 3-phosphate is consumed under control of ALDOC, DERA, TALDO1, TKTL2.
- D-erythrose 4-phosphate is consumed under control of TALDO1, TKTL2.
- 6-phospho-D-gluconic acid is consumed under control of H6PD, PGD, PGLS.
- 2-Deoxy-D-ribose 5-phosphate is used to produce ATP, D-glyceraldehyde 3-phosphate, Thyminose, acetaldehyde.
- D-Ribose 5-phosphate is used to produce ATP, D-Ribose, D-glyceraldehyde 3-phosphate, D-ribulose 5-phosphate, alpha-D-ribose 1-phosphate, sedoheptulose 7-phosphate.
- Each of Thyminose, acetaldehyde is used to produce 2-Deoxy-D-ribose 5-phosphate.
- Each of D-Ribose, alpha-D-ribose 1-phosphate is used to produce D-Ribose 5-phosphate.
- sedoheptulose 7-phosphate is used to produce D-Ribose 5-phosphate, D-erythrose 4-phosphate, D-xylulose 5-phosphate, beta-D-fructofuranose 6-phosphate.
- beta-D-fructofuranose 6-phosphate is used to produce D-erythrose 4-phosphate, D-glyceraldehyde 3-phosphate, D-xylulose 5-phosphate, beta-D-fructofuranose 1,6-bisphosphate, sedoheptulose 7-phosphate.
- dihydroxyacetone phosphate is used to produce beta-D-fructofuranose 1,6-bisphosphate.
- Each of D-xylulose 5-phosphate, D-erythrose 4-phosphate is used to produce D-glyceraldehyde 3-phosphate, beta-D-fructofuranose 6-phosphate, sedoheptulose 7-phosphate.
- 6-O-phosphono-D-glucono-1,5-lactone is used to produce 6-phospho-D-gluconic acid, beta-D-glucose 6-phosphate.
- D-ribulose 5-phosphate is used to produce 6-phospho-D-gluconic acid, D-Ribose 5-phosphate.
- alpha-D-glucose 6-phosphate is used to produce beta-D-glucose 6-phosphate.
- beta-D-glucose 6-phosphate is used to produce 6-O-phosphono-D-glucono-1,5-lactone, alpha-D-glucose 6-phosphate.
- beta-D-fructofuranose 1,6-bisphosphate is used to produce D-glyceraldehyde 3-phosphate, beta-D-fructofuranose 6-phosphate, dihydroxyacetone phosphate.
- D-glyceraldehyde 3-phosphate is used to produce 2-Deoxy-D-ribose 5-phosphate, D-Ribose 5-phosphate, D-erythrose 4-phosphate, D-xylulose 5-phosphate, beta-D-fructofuranose 1,6-bisphosphate, beta-D-fructofuranose 6-phosphate.
- 6-phospho-D-gluconic acid is used to produce 6-O-phosphono-D-glucono-1,5-lactone, D-ribulose 5-phosphate.
- ALDOC controls production of D-glyceraldehyde 3-phosphate, beta-D-fructofuranose 1,6-bisphosphate, dihydroxyacetone phosphate.
- DERA controls production of 2-Deoxy-D-ribose 5-phosphate, D-glyceraldehyde 3-phosphate; acetaldehyde [PMID 25229427].
- FBP1 controls production of beta-D-fructofuranose 1,6-bisphosphate, beta-D-fructofuranose 6-phosphate.
- G6PD controls production of 6-O-phosphono-D-glucono-1,5-lactone [PMID 5666113, 10745013, 24066844]; beta-D-glucose 6-phosphate.
- GPI controls production of alpha-D-glucose 6-phosphate, beta-D-glucose 6-phosphate.
- H6PD controls production of 6-O-phosphono-D-glucono-1,5-lactone, 6-phospho-D-gluconic acid, beta-D-glucose 6-phosphate.
- PFKP controls production of beta-D-fructofuranose 1,6-bisphosphate.
- PGD controls production of 6-phospho-D-gluconic acid, D-ribulose 5-phosphate.
- PGLS controls production of 6-O-phosphono-D-glucono-1,5-lactone, 6-phospho-D-gluconic acid.
- PGM1 controls production of D-Ribose 5-phosphate, alpha-D-ribose 1-phosphate.
- PGM2 controls production of D-Ribose 5-phosphate [PMID 17804405]; alpha-D-ribose 1-phosphate.
- RBKS controls production of 2-Deoxy-D-ribose 5-phosphate, D-Ribose, D-Ribose 5-phosphate, Thyminose.
- RPIA controls production of D-Ribose 5-phosphate [PMID 14988808]; D-ribulose 5-phosphate.
- TALDO1 controls production of D-erythrose 4-phosphate, D-glyceraldehyde 3-phosphate, beta-D-fructofuranose 6-phosphate, sedoheptulose 7-phosphate.
- TKTL2 controls production of D-Ribose 5-phosphate, D-erythrose 4-phosphate, D-glyceraldehyde 3-phosphate, D-xylulose 5-phosphate, beta-D-fructofuranose 6-phosphate, sedoheptulose 7-phosphate.
- 2-Deoxy-D-ribose 5-phosphate reacts with ADP.
- D-Ribose 5-phosphate reacts with ADP, D-xylulose 5-phosphate.
- Each of acetaldehyde, sedoheptulose 7-phosphate, dihydroxyacetone phosphate reacts with D-glyceraldehyde 3-phosphate.
- beta-D-fructofuranose 6-phosphate reacts with D-erythrose 4-phosphate, D-glyceraldehyde 3-phosphate.
- D-xylulose 5-phosphate reacts with D-erythrose 4-phosphate.
- carbon dioxide reacts with D-ribulose 5-phosphate.